Organism: Homo sapiens

Regulation collected from pathway and interaction resources:
1. EGFR (Epidermal growth factor receptor) activates [this gene product] [HINT, IntAct, Lit-BM-17, Wang; PMID 22973453, 24430869, 24658140, 25402006, 31980649]
2. MAPK1 (Mitogen-activated protein kinase 1) acts on [this gene product] [PhosphoSite; PMID 31121283]
3. Signalling regulators without a cited paper, each activates [this gene product]: ABL1, CSK, ERBB3, ERBB4, FGR, FLT1, FLT4, FYN, HCK, IGF1R, INSR, KDR, LYN, PDGFRA, PTK2, SYK [Wang]
4. AR (Androgen receptor) regulates transcription of [this gene product] [HTRIdb; PMID 20610535]
5. FOXP3 (Forkhead box protein P3) regulates transcription of [this gene product] [HTRIdb; PMID 20554955]
6. hsa-miR-142-5p targets the mRNA of [this gene product] [miRTarBase; PMID 35194440]
7. hsa-miR-26a-5p targets the mRNA of [this gene product] [miRTarBase; PMID 32494663]
8. Phosphorylation at Thr159 by MAPK1 [PhosphoSite]

Intercellular roles and location: intracellular
NetPath pathways: Brain-derived neurotrophic factor (BDNF)

Target: SHC4
Identifier: Q6S5L8
Protein name: SHC-transforming protein 4